CDK3 (Homo sapiens): relations recorded in INOH
These relations were computed from reaction records, so a cited paper may support only one of the underlying steps. Where INOH names a whole class, such as kinases, every member is listed, tested or not.

CDK3 changes the state of AKT1 [PMID 13678960, 15996891, 16303314]; AKT2 [PMID 13678960, 15996891, 16303314]; AKT3 [PMID 13678960, 15996891, 16303314].
CDK3 controls phosphorylation of AKT1 [PMID 15996891, 16303314]; AKT2 [PMID 15996891, 16303314]; AKT3 [PMID 15996891, 16303314].